Data on one enzyme class from the literature (BRENDA)
Reaction: dTDP-D-desosamine + 3-alpha-L-mycarosylerythronolide B = dTDP + erythromycin D
Natural substrates and products in Saccharopolyspora erythraea: dTDP-3-dimethylamino-4,6-dideoxy-alpha-D-glucopyranose + 3-alpha-mycarosylerythronolide B -> dTDP + erythromycin D (dTDP-3-dimethylamino-4,6-dideoxy-alpha-D-glucopyranose i.e. dTDP-D-desosamine) [Yuan 2005]
Substrates and products in Saccharopolyspora erythraea: dTDP-3-dimethylamino-4,6-dideoxy-alpha-D-glucopyranose + 3-alpha-mycarosylerythronolide B -> dTDP + erythromycin D (TDP-3-dimethylamino-4,6-dideoxy-alpha-D-glucopyranose i.e. TDP-D-desosamine; product: product detected by HPLC. Identity is conformed via mass spectrometry and chromatographic comparison with an authentic reference standard) [Lee 2004]; no activity with: TDP-D-mycaminose, 6-deoxy-erythronolide B, 10-deoxymethynolide [Lee 2004]; dTDP-D-mycaminose + 3-alpha-mycarosylerythronolide B -> dTDP + erythromycin M (the activated enzyme is capable of transferring an alternative sugar donor) [Yuan 2005]
Cofactors in Saccharopolyspora erythraea: AKnT protein (the noncognate glycosyltransferase activator protein AknT, stably activates EryCIII. Addition of purified AknT to inactive EryCIII restores the activity of EryCIII in vitro) [Yuan 2005]; EryCII protein (glycosyltransferase activator protein EryCII activates EryCIII. EryCIII treated with EryCII is catalytically active, effecting transfer of desosamine to 3-alpha-mycarosylerythronolide. The untreated EryCIII sample shows no activity) [Yuan 2005]
KM in Saccharopolyspora erythraea: 0.05 mM for 3-alpha-mycarosylerythronolide B (pH and temperature not specified in the publication, 0.05 mM dTDP-3-dimethylamino-4,6-dideoxy-alpha-D-glucopyranose) [Yuan 2005]
kcat in Saccharopolyspora erythraea: 1.7 s-1 for 3-alpha-mycarosylerythronolide B (pH 8.0, 25°C, in the presence og 0.001 mM EryC and 1 mM of each substrate, more than 300 turnovers are observed in 2.5 min, indicating that the kcat must be greater than 100/min. This is one of the highest turnover numbers reported for an antibiotic glycosyl transferase) [Lee 2004]; 1.7 s-1 for dTDP-3-dimethylamino-4,6-dideoxy-alpha-D-glucopyranose (pH 8.0, 25°C, in the presence og 0.001 mM EryC and 1 mM of each substrate, more than 300 turnovers are observed in 2.5 min, indicating that the kcat must be greater than 100/min. This is one of the highest turnover numbers reported for an antibiotic glycosyl transferase) [Lee 2004]; 0.017 s-1 for 3-alpha-mycarosylerythronolide B (pH and temperature not specified in the publication, 0.05 mM TDP-3-dimethylamino-4,6-dideoxy-alpha-D-glucopyranose) [Yuan 2005]
kcat/KM in Saccharopolyspora erythraea: 0.34 mM-1 s-1 for 3-alpha-mycarosylerythronolide B (pH and temperature not specified in the publication, 0.05 mM dTDP-3-dimethylamino-4,6-dideoxy-alpha-D-glucopyranose) [Yuan 2005]
Function in Saccharopolyspora erythraea: physiological function (the enzyme is involved in erythromycin biosynthesis) [Yuan 2005]
pH optimum in Saccharopolyspora erythraea: 8 (assay at) [Lee 2004]
Temperature optimum in Saccharopolyspora erythraea: 25 °C (assay at) [Lee 2004]
Storage in Saccharopolyspora erythraea: 4°C, activity of concentrated enzyme stored overnight is more than 3 times lower than that of freshly purified enzyme. [Lee 2004]
Cloning in Saccharopolyspora erythraea: coexpression of EryCIII with the GroEL/ES chaperone complex greatly enhances the expression of soluble EryCIII protein [Lee 2004]; expression in Escherichia coli BL21(DE3) as a C-terminal His6 fusion protein [Yuan 2005]
Application in Saccharopolyspora erythraea: medicine (potential use to make unnatural macrolides for use as antibacterial) [Lee 2004]; medicine (the activated enzyme is capable of transferring an alternative unnatural sugar donor. Because the desosamine sugar contacts the 50S subunit of ribosome, the discovery that an unnatural sugar can be transferred has implications for the synthesis of new erythromycin derivatives with improved properties. Reconstitute of the activity of EryCIII in vitro for the synthesis of unnatural macrolides) [Yuan 2005]
Substrates and products in Streptomyces venezuelae: dTDP-D-desosamine + 3-alpha-L-mycarosylerythronolide B -> dTDP + erythromycin D [Wu 2016]
Function in Streptomyces venezuelae: physiological function (coexpression of glycosyltransferase DesVII and its auxiliary partner DesVIII in a Saccharopolyspora erythraea EryBV deletion mutant leads to an increased erythromycin A yield by 15% in comparison to Saccharopolyspora erythraea wild-type. DesVII/DesVIII replaced EryCIII to upload D-desosamine to C5 position of 3-O-mycarosyl erythronolide B and also in vivo attache L-mycarose, not D-desosamine to C3 position of erythronolide B with a higher activity than EryBV. Expression of DesVII in EryCIII and EryBV-CIII mutant strains partially restores the erythromycin A production, however, no erythromycin A is detected while DesVII is expressed in the EryBV mutant strain) [Wu 2016]

Enzyme: EC 2.4.1.278: 3-alpha-mycarosylerythronolide B desosaminyl transferase.
Class: Transferases > Glycosyltransferases > Hexosyltransferases
Synonyms: DesVII, EryCIII, glycosyltransferase EryCIII
BRENDA pathways: macrolide antibiotic biosynthesis
KEGG pathways: Biosynthesis of 12-, 14- and 16-membered macrolides; Biosynthesis of secondary metabolites
MetaCyc pathways: erythromycin D biosynthesis
Protein in Saccharopolyspora erythraea: studied in [Lee 2004, Yuan 2005]
Names used in Saccharopolyspora erythraea: EryCIII [Lee 2004, Yuan 2005]; glycosyltransferase EryCIII [Yuan 2005]
Protein in Streptomyces venezuelae: desVII (Q9ZGH7) (enzyme catalyzes reaction of EC 2.4.1.277) [Wu 2016]
Names used in Streptomyces venezuelae: DesVII [Wu 2016]

References:
[Lee 2004] Lee, H.Y.; Chung, H.S.; Hang, C.; Khosla, C.; Walsh, C.T.; Kahne, D.; Walker, S. Reconstitution and characterization of a new desosaminyl transferase, EryCIII, from the erythromycin biosynthetic pathway (2004), J. Am. Chem. Soc., 126, 9924-9925.
[Yuan 2005] Yuan, Y.; Chung, H.S.; Leimkuhler, C.; Walsh, C.T.; Kahne, D.; Walker, S. In vitro reconstitution of EryCIII activity for the preparation of unnatural macrolides (2005), J. Am. Chem. Soc., 127, 14128-14129.
[Wu 2016] Wu, H.; Li, W.; Xin, C.; Zhang, C.; Wang, Y.; Ren, S.; Ren, M.; Zhao, W.; Yuan, L.; Xu, Z.; Yuan, H.; Geng, M.; Zhang, L.; Weaver, D.T.; Zhang, B. In vivo investigation to the macrolide-glycosylating enzyme pair DesVII/DesVIII in Saccharopolyspora erythraea (2016), Appl. Microbiol. Biotechnol., 100, 2257-2266.